Kaposi Sarcoma Herpesvirus (KSHV) Latency-Associated Nuclear Antigen (LANA) recruits components of the MRN (Mre11-Rad50-NBS1) repair complex to modulate an innate immune signaling pathway and viral latency
Kaposi Sarcoma Herpesvirus (KSHV) Latency-Associated Nuclear Antigen (LANA) recruits components of the MRN (Mre11-Rad50-NBS1) repair complex to modulate an innate immune signaling pathway and viral latency. Giuseppe Mariggiò, et al. PLoS Pathog. 2017 Apr;13(4):e1006335. PMC5415203, F6

Cytoplasmic KSHV LANA isoforms recruit and antagonize cellular DNA sensor proteins cGAS as well as the Rad50-Mre11-CARD9 complex to inhibit innate immunity responses (IFN-β and NF-κB) and support KSHV lytic reactivation from latency. During KSHV lytic reactivation, free viral DNA in the cytosol is detected by host DNA sensors, such as cGAS and the Rad50/Mre11/CARD9 complex. The cGAS-STING cascade leads to IFN-β production, whereas the Rad50/Mre11/CARD9 complex is responsible for NF-κB cascade activation. A cross-talk between these two pathways may also be possible as indicated by the dashed arrows (Fig 6). Triggering of the Rad50/Mre11/CARD9 complex leads to the activation and nuclear accumulation of NF-κB p65 and the subsequent production of chemokines and cytokines. These events would interfere with the efficient KSHV lytic replication and therefore KSHV LANA ΔN isoforms block these signalling cascades by recruiting and inhibiting the upstream activators (cGAS as well as Rad50/Mre11).

Candidate Homo sapiens genes, from OCR of the figure and alias matching: AN, RAD50, MRE11, CARD9, CGAS, TBK1, IRF3
